MNXR206113: reaction in the MetaNetX namespace

Reaction: NADH (MNXM10) + a 2-demethylmenaquinone (MNXM739528) = 2-demethylmenaquinol-8 (MNXM558) + NAD(+) (MNXM8)
Not balanced or not checked.

The same reaction in each source database:
- VMH NADH9: h + Nicotinamide adenine dinucleotide - reduced + 2-Demethylmenaquinone 8 => Nicotinamide adenine dinucleotide + 2-Demethylmenaquinol 8
